Adenylosuccinate lyase (gene ADSL, UniProt P30566, HMDBP00585, locus 22q13.2); also called ASL, ASase, Adenylosuccinase

Organism: Homo sapiens
Type: enzyme
EC: 4.3.2.2
General function: Involved in catalytic activity
Domains: ADSL_C (PF10397), Lyase_1 (PF00206)

Reactions:
reaction R01083 (experimental data)
reaction R04559 (experimental data)

Pathways:
Adenine phosphoribosyltransferase deficiency (APRT) (SMP00535); Adenosine Deaminase Deficiency (SMP00144); Adenylosuccinate Lyase Deficiency (SMP00167); AICA-Ribosiduria (SMP00168); Alanine, aspartate and glutamate metabolism (map00250); AMP biosynthesis via de novo pathway; Aspartate Metabolism (SMP00067); Azathioprine Action Pathway (SMP00427); Canavan Disease (SMP00175); Gout or Kelley-Seegmiller Syndrome (SMP00365); Hypoacetylaspartia (SMP00192); IMP biosynthesis via de novo pathway; Lesch-Nyhan Syndrome (LNS) (SMP00364); Mercaptopurine Action Pathway (SMP00428); Mitochondrial DNA depletion syndrome (SMP00536); Molybdenum Cofactor Deficiency (SMP00203); Myoadenylate deaminase deficiency (SMP00537); Purine metabolism (map00230); Purine metabolism (map00230); Purine Nucleoside Phosphorylase Deficiency (SMP00210); Thioguanine Action Pathway (SMP00430); Xanthine Dehydrogenase Deficiency (Xanthinuria) (SMP00220); Xanthinuria type I (SMP00512); Xanthinuria type II (SMP00513)

Associated metabolites:
Adenylsuccinic acid; Argininosuccinic acid; Fumaric acid; AICAR; SAICAR; Adenosine monophosphate; 5-Aminoimidazole-4-carboxamide

Gene Ontology:
Biological process: purine nucleobase metabolic process; response to nutrient; protein tetramerization; response to hypoxia; aerobic respiration; AMP biosynthetic process; 'de novo' IMP biosynthetic process; 'de novo' AMP biosynthetic process
Cellular component: cytosol; mitochondrion
Function: catalytic activity; lyase activity; carbon-nitrogen lyase activity; amidine-lyase activity; n6-(1,2-dicarboxyethyl)amp amp-lyase (fumarate-forming) activity
Molecular function: (S)-2-(5-amino-1-(5-phospho-D-ribosyl)imidazole-4-carboxamido)succinate AMP-lyase (fumarate-forming) activity; N6-(1,2-dicarboxyethyl)AMP AMP-lyase (fumarate-forming) activity
Process: metabolic process; nitrogen compound metabolic process; cellular nitrogen compound metabolic process; nucleobase, nucleoside, nucleotide and nucleic acid metabolic process; nucleobase, nucleoside and nucleotide metabolic process; nucleoside phosphate metabolic process; nucleotide metabolic process; purine nucleotide metabolic process; purine nucleotide biosynthetic process; purine ribonucleotide biosynthetic process

References:
PMID 15489334, PMID 19608861, PMID 18691976, PMID 10591208, PMID 19413330, PMID 15461802, PMID 8404037, PMID 10888601, PMID 1302001, PMID 9266401, PMID 9545543, PMID 10090474, PMID 10958654, PMID 12368987, PMID 12833398